Compound: Exemestane
KEGG compound C08162

Properties:
  Formula: C20H24O2
  Exact mass: 296.1776
  Mol weight: 296.40

Comment:
  Same as: D00963

Cross-references:
  CAS: 107868-30-4
  PubChem: 10362
  ChEBI: 4953
  PDB-CCD: EXM[PDBj]
  NIKKAJI: J367.471A
